Reaction: 15-Methyl-palmitic acid + CYP124 <-> Enzyme-ligand complex (SABIO-RK)

Mycobacterium tuberculosis: methyl-branched lipid omega-hydroxylase (EC 1.14.15.14), cyp124 (P9WPP3). Source: Biochemical and structural characterization of CYP124: a methyl-branched lipid omega-hydroxylase from Mycobacterium tuberculosis (PMID 19933331).
  15-Methyl-palmitic acid + CYP124 => Enzyme-ligand complex